# Fc epsilon receptors
Organism: Homo sapiens
Source: scConnect, family

Members (4):
1. FCER1A, FCER1G, FCER2, MS4A2